Reaction catalysed:
- 1,2-dihydroxy-5-(methylsulfanyl)pent-1-en-3-one + O2 = 4-methylsulfanyl-2-oxobutanoate + formate + 2 H(+)
Rhea reactions: 1,2-dihydroxy-5-(methylsulfanyl)pent-1-en-3-one + O2 = 4-methylsulfanyl-2-oxobutanoate + formate + 2 H(+) (RHEA:24504)
Cofactors recorded on its proteins: Fe(2+) (158), Ni(2+) (158), Mg(2+) (1), Mn(2+) (1), Co(2+) (1)
Pathways recorded on its proteins:
- Amino-acid biosynthesis; L-methionine biosynthesis via salvage pathway; L-methionine from S-methyl-5-thio-alpha-D-ribose 1-phosphate (158)

Swiss-Prot proteins (158 in 144 organisms):
- Acidiphilium cryptum (strain JF-5): mtnD (A5FUG5)
- Ajellomyces capsulatus (strain G186AR / H82 / ATCC MYA-2454 / RMSCC 2432) (Darling's disease fungus) (Histoplasma capsulatum): ADI1 (C0NZU2)
- Alcanivorax borkumensis (strain ATCC 700651 / DSM 11573 / NCIMB 13689 / SK2): mtnD (Q0VPK4)
- Aquifex aeolicus (strain VF5): mtnD (O67785)
- Arabidopsis thaliana (Mouse-ear cress): ARD1 (O48707), ARD2 (Q8GXE2), ARD3 (Q8W108), ARD4 (Q8H185)
- Aspergillus fumigatus (strain ATCC MYA-4609 / CBS 101355 / FGSC A1100 / Af293) (Neosartorya fumigata): adi1 (Q4WDE1)
- Aspergillus nidulans (strain FGSC A4 / ATCC 38163 / CBS 112.46 / NRRL 194 / M139) (Emericella nidulans): adi1 (Q5AQA3)
- Bacillus anthracis: mtnD (Q81MI9)
- Bacillus cereus (strain ATCC 10987 / NRS 248): mtnD (Q731Q9)
- Bacillus cereus (strain ATCC 14579 / DSM 31 / CCUG 7414 / JCM 2152 / NBRC 15305 / NCIMB 9373 / NCTC 2599 / NRRL B-3711): mtnD (Q819E5)
- Bacillus cereus (strain ZK / E33L): mtnD (Q635P0)
- Bacillus cytotoxicus (strain DSM 22905 / CIP 110041 / 391-98 / NVH 391-98): mtnD (A7GS63)
- Bacillus licheniformis (strain ATCC 14580 / DSM 13 / JCM 2505 / CCUG 7422 / NBRC 12200 / NCIMB 9375 / NCTC 10341 / NRRL NRS-1264 / Gibson 46): mtnD (Q65KJ6)
- Bacillus mycoides (strain KBAB4) (Bacillus weihenstephanensis): mtnD (A9VFE2)
- Bacillus pumilus (strain SAFR-032): mtnD (A8FCH1)
- Bacillus subtilis (strain 168): mtnD (O31669)
- Bacillus thuringiensis (strain Al Hakam): mtnD (A0RI45)
- Bacillus thuringiensis subsp. konkukian (strain 97-27): mtnD (Q6HEC6)
- Bacillus velezensis (strain DSM 23117 / BGSC 10A6 / LMG 26770 / FZB42) (Bacillus amyloliquefaciens subsp. plantarum): mtnD (A7Z3X7)
- Bos taurus (Bovine): ADI1 (Q3ZBL1)
- Bradyrhizobium sp. (strain BTAi1 / ATCC BAA-1182): mtnD (A5EES7)
- Branchiostoma floridae (Florida lancelet) (Amphioxus): BRAFLDRAFT_119977 (C3ZAH2)
- Caenorhabditis briggsae: CBG00142 (A8WMD5), CBG13458 (A8XHQ1)
- Candida albicans (strain SC5314 / ATCC MYA-2876) (Yeast): ADI1 (Q59WJ5)
- Candida albicans (strain WO-1) (Yeast): ADI1 (C4YCU0)
- Ciona intestinalis (Transparent sea squirt) (Ascidia intestinalis): F6W3G8
- Citrobacter koseri (strain ATCC BAA-895 / CDC 4225-83 / SGSC4696): mtnD (A8ANI2)
- Coprinopsis cinerea (strain Okayama-7 / 130 / ATCC MYA-4618 / FGSC 9003) (Inky cap fungus) (Hormographiella aspergillata): ADI1-1 (A8N4R7), ADI1-2 (A8N4R8)
- Cronobacter sakazakii (Enterobacter sakazakii): mtnD (Q3ZV00)
- Cronobacter sakazakii (strain ATCC BAA-894) (Enterobacter sakazakii): mtnD (A7MK12)
- Cryptococcus deneoformans (strain JEC21 / ATCC MYA-565) (Cryptococcus neoformans var. neoformans serotype D): ADI1 (Q5KD76)
- Danio rerio (Zebrafish) (Brachydanio rerio): adi1 (Q6PBX5)
- Delftia acidovorans (strain DSM 14801 / SPH-1): mtnD (A9BVZ7)
- Dictyostelium discoideum (Social amoeba): adi1 (Q54ER6)
- Drosophila melanogaster (Fruit fly): Adi1 (Q6AWN0)
- Drosophila pseudoobscura pseudoobscura (Fruit fly): GA16655 (Q2LZI9)
- Enterobacter sp. (strain 638): mtnD (A4W7Z2)
- Erwinia tasmaniensis (strain DSM 17950 / CFBP 7177 / CIP 109463 / NCPPB 4357 / Et1/99): mtnD (B2VIR1)
- Exiguobacterium artemiae (strain DSM 17290 / CCUG 55495 / CIP 109462 / JCM 13490 / 255-15) (Exiguobacterium sibiricum): mtnD (B1YIX9)
- Frankia alni (strain DSM 45986 / CECT 9034 / ACN14a): mtnD (Q0RQV5)
- Fusarium vanettenii (strain ATCC MYA-4622 / CBS 123669 / FGSC 9596 / NRRL 45880 / 77-13-4) (Fusarium solani subsp. pisi): ADI1 (C7Z9Z4)
- Gallus gallus (Chicken): ADI1 (Q5ZL43)
- Geobacillus kaustophilus (strain HTA426): mtnD (Q5L1D9)
- Geobacillus thermodenitrificans (strain NG80-2): mtnD (A4ILL8)
- Gluconacetobacter diazotrophicus (strain ATCC 49037 / DSM 5601 / CCUG 37298 / CIP 103539 / LMG 7603 / PAl5): mtnD (A9H8G4)
- Gluconobacter oxydans (strain 621H) (Gluconobacter suboxydans): mtnD (Q5FRJ2)
- Granulibacter bethesdensis (strain ATCC BAA-1260 / CGDNIH1): mtnD (Q0BPT8)
- Hahella chejuensis (strain KCTC 2396): mtnD (Q2SKZ1)
- Heterostelium pallidum (strain ATCC 26659 / Pp 5 / PN500) (Cellular slime mold) (Polysphondylium pallidum): ADI1 (D3BH90)
- Homo sapiens (Human): ADI1 (Q9BV57)
- Hydrogenobaculum sp. (strain Y04AAS1): mtnD (B4U606)
- Ixodes scapularis (Black-legged tick) (Deer tick): IscW_ISCW007295 (B7PRF6)
- Klebsiella oxytoca: mtnD (Q9ZFE7)
- Klebsiella pneumoniae subsp. pneumoniae (strain ATCC 700721 / MGH 78578): mtnD (A6T672)
- Leishmania braziliensis: LBRM_20_5150 (E9AIE8)
- Leishmania infantum: LINJ_20_0980 (A4HYT9)
- Leishmania major: LMJF_20_0970 (Q4QCU9)
- Leptospira biflexa serovar Patoc (strain Patoc 1 / ATCC 23582 / Paris): mtnD (B0SP94)
- Leptospira biflexa serovar Patoc (strain Patoc 1 / Ames): mtnD (B0SFU6)
- Leptospira borgpetersenii serovar Hardjo-bovis (strain JB197): mtnD (Q04NC2)
- Leptospira borgpetersenii serovar Hardjo-bovis (strain L550): mtnD (Q04WK1)
- Leptospira interrogans serogroup Icterohaemorrhagiae serovar Lai (strain 56601): mtnD (Q8EXC0)
- Leptospira interrogans serogroup Icterohaemorrhagiae serovar copenhageni (strain Fiocruz L1-130): mtnD (Q75FG2)
- Macaca mulatta (Rhesus macaque): ADI1 (F6QS54)
- Marinobacter nauticus (strain ATCC 700491 / DSM 11845 / VT8) (Marinobacter aquaeolei): mtnD (A1TZ35)
- Metarhizium robertsii (strain ARSEF 23 / ATCC MYA-3075) (Metarhizium anisopliae (strain ARSEF 23)): ADI1 (E9EUE8)
- Methylococcus capsulatus (strain ATCC 33009 / NCIMB 11132 / Bath): mtnD (Q60AP8)
- Microcystis aeruginosa: mtnD (A8YMJ4)
- Microcystis aeruginosa (strain NIES-843 / IAM M-2473): mtnD (B0JUK9)
- Monodelphis domestica (Gray short-tailed opossum): ADI1 (F7FKV1)
- Monosiga brevicollis (Choanoflagellate): 12562 (A9VCM7)
- Mus musculus (Mouse): Adi1 (Q99JT9)
- Neurospora crassa (strain ATCC 24698 / 74-OR23-1A / CBS 708.71 / DSM 1257 / FGSC 987): adi1 (Q7RXR1)
- Nocardia farcinica (strain IFM 10152): mtnD1 (Q5YZV0), mtnD2 (Q5YQZ5)
- Nostoc sp. (strain PCC 7120 / SAG 25.82 / UTEX 2576): mtnD (Q8YTJ3)
- Oryza sativa subsp. indica (Rice): ARD1 (A2Z7C4), ARD2 (A2XCT8)
- Oryza sativa subsp. japonica (Rice): ARD1 (A1L4T4), ARD2 (Q10RE5), ARD3 (Q7XNS7), ARD4 (Q7XEJ5)
- Parastagonospora nodorum (strain SN15 / ATCC MYA-4574 / FGSC 10173) (Glume blotch fungus) (Phaeosphaeria nodorum): ADI1 (Q0UG91)
- Parasynechococcus marenigrum (strain WH8102): mtnD (Q7U8G6)
- Parvibaculum lavamentivorans (strain DS-1 / DSM 13023 / NCIMB 13966): mtnD (A7HU87)
- Pectobacterium atrosepticum (strain SCRI 1043 / ATCC BAA-672) (Erwinia carotovora subsp. atroseptica): mtnD1 (Q6D2V8), mtnD2 (Q6D1G3)
- Pediculus humanus subsp. corporis (Body louse): Phum_PHUM616140 (E0W481)
- Physcomitrium patens (Spreading-leaved earth moss) (Physcomitrella patens): PHYPADRAFT_128349 (A9SDW6), PHYPADRAFT_134384 (A9SS00), PHYPADRAFT_164159 (A9SCJ6)
- Picosynechococcus sp. (strain ATCC 27264 / PCC 7002 / PR-6) (Agmenellum quadruplicatum): mtnD (B1XPT2)
- Prochlorococcus marinus (strain MIT 9303): mtnD (A2CBN5)
- Prochlorococcus marinus (strain MIT 9313): mtnD (Q7V8X5)
- Pseudomonas aeruginosa (strain ATCC 15692 / DSM 22644 / CIP 104116 / JCM 14847 / LMG 12228 / 1C / PRS 101 / PAO1): mtnD (Q9I341)
- Pseudomonas aeruginosa (strain UCBPP-PA14): mtnD (Q02KH4)
- Pseudomonas fluorescens (strain ATCC BAA-477 / NRRL B-23932 / Pf-5): mtnD (Q4K8J5)
- Pseudomonas fluorescens (strain Pf0-1): mtnD (Q3KFI8)
- Pseudomonas paraeruginosa (strain DSM 24068 / PA7) (Pseudomonas aeruginosa (strain PA7)): mtnD (A6V7A7)
- Pseudomonas savastanoi pv. phaseolicola (strain 1448A / Race 6) (Pseudomonas syringae pv. phaseolicola (strain 1448A / Race 6)): mtnD (Q48KM7)
- Pseudomonas syringae pv. syringae (strain B728a): mtnD (Q4ZVB9)
- Pseudomonas syringae pv. tomato (strain ATCC BAA-871 / DC3000): mtnD (Q884P2)
- Puccinia graminis f. sp. tritici (strain CRL 75-36-700-3 / race SCCL) (Black stem rust fungus): ADI1 (E3KY53)
- Rattus norvegicus (Rat): Adi1 (Q562C9)
- Rhodopseudomonas palustris (strain ATCC BAA-98 / CGA009): mtnD (Q6N7A6)
- Rhodopseudomonas palustris (strain TIE-1): mtnD (B3QG72)
- Saccharomyces cerevisiae (strain ATCC 204508 / S288c) (Baker's yeast): ADI1 (Q03677)
- Saccharopolyspora erythraea (strain ATCC 11635 / DSM 40517 / JCM 4748 / NBRC 13426 / NCIMB 8594 / NRRL 2338): mtnD (A4FFQ4)
- Schizosaccharomyces pombe (strain 972 / ATCC 24843) (Fission yeast): adi1 (O94286)
- Sclerotinia sclerotiorum (strain ATCC 18683 / 1980 / Ss-1) (White mold) (Whetzelinia sclerotiorum): adi1 (A7E4S9)
- Serratia proteamaculans (strain 568): mtnD (A8GAB0)
- Sodalis glossinidius (strain morsitans): mtnD (Q2NWC7)
- Sorangium cellulosum (strain So ce56) (Polyangium cellulosum (strain So ce56)): mtnD (A9FCY0)
- Sorghum bicolor (Sorghum) (Sorghum vulgare): Sb01g021500 (C5X1F5)
- Stenotrophomonas maltophilia (strain K279a): mtnD (B2FPP3)
- Stenotrophomonas maltophilia (strain R551-3): mtnD (B4STR1)
- Streptomyces avermitilis (strain ATCC 31267 / DSM 46492 / JCM 5070 / NBRC 14893 / NCIMB 12804 / NRRL 8165 / MA-4680): mtnD (Q828K8)
- Stutzerimonas stutzeri (strain A1501) (Pseudomonas stutzeri): mtnD (A4VM82)
- Sulfurihydrogenibium sp. (strain YO3AOP1): mtnD (B2VAA3)
- Synechococcus elongatus (strain ATCC 33912 / PCC 7942 / FACHB-805) (Anacystis nidulans R2): mtnD (Q31QM9)
- Synechococcus sp. (strain ATCC 27144 / PCC 6301 / SAUG 1402/1) (Anacystis nidulans): mtnD (Q5N3L4)
- Synechococcus sp. (strain CC9311): mtnD (Q0ICL5)
- Synechococcus sp. (strain CC9605): mtnD (Q3AI20)
- Synechococcus sp. (strain CC9902): mtnD (Q3AZ58)
- Synechococcus sp. (strain RCC307): mtnD (A5GR53)
- Synechococcus sp. (strain WH7803): mtnD (A5GJ71)
- Trichodesmium erythraeum (strain IMS101): mtnD (Q111G3)
- Trichormus variabilis (strain ATCC 29413 / PCC 7937) (Anabaena variabilis): mtnD (Q3M546)
- Tuber melanosporum (strain Mel28) (Perigord black truffle): ADI1 (D5GE59)
- Vitis vinifera (Grape): VIT_05s0020g04070 (D7T737), VIT_05s0020g04080 (F6HDT7)
- Xanthomonas campestris pv. campestris (strain 8004): mtnD (Q4UU50)
- Xanthomonas campestris pv. campestris (strain ATCC 33913 / DSM 3586 / NCPPB 528 / LMG 568 / P 25): mtnD (Q8P9N4)
- Xanthomonas campestris pv. campestris (strain B100): mtnD (B0RSM4)
- Xanthomonas citri pv. citri (strain 306): mtnD (Q8PLG1)
- Xanthomonas euvesicatoria pv. vesicatoria (strain 85-10) (Xanthomonas campestris pv. vesicatoria): mtnD (Q3BUE7)
- Xanthomonas oryzae pv. oryzae (strain KACC10331 / KXO85): mtnD (Q5H0X9)
- Xanthomonas oryzae pv. oryzae (strain MAFF 311018): mtnD (Q2P3W5)
- Xanthomonas oryzae pv. oryzae (strain PXO99A): mtnD1 (B2SM83)
- Xenopus laevis (African clawed frog): adi1 (Q3B8C8)
- Xenopus tropicalis (Western clawed frog) (Silurana tropicalis): adi1 (Q6DIY2)
- Xylella fastidiosa (strain 9a5c): mtnD (Q9PBD4)
- Xylella fastidiosa (strain M12): mtnD (B0U3A5)
- Xylella fastidiosa (strain M23): mtnD (B2I5X3)
- Xylella fastidiosa (strain Temecula1 / ATCC 700964): mtnD (Q87C37)
- Yarrowia lipolytica (strain CLIB 122 / E 150) (Yeast) (Candida lipolytica): ADI1 (Q6CH03)
- Yersinia enterocolitica serotype O:8 / biotype 1B (strain NCTC 13174 / 8081): mtnD (A1JP10)
- Yersinia pestis (strain Pestoides F): mtnD (A4TPN0)
- Yersinia pestis bv. Antiqua (strain Angola): mtnD (A9R2Z6)
- Yersinia pseudotuberculosis serotype I (strain IP32953): mtnD (Q66E17)
- Yersinia pseudotuberculosis serotype IB (strain PB1/+): mtnD (B2K632)
- Yersinia pseudotuberculosis serotype O:1b (strain IP 31758): mtnD (A7FLL2)
- Yersinia pseudotuberculosis serotype O:3 (strain YPIII): mtnD (B1JIK4)

This is EC 1.13.11.54, acireductone dioxygenase (Fe(2+)-requiring).
Other names: 2-hydroxy-3-keto-5-thiomethylpent-1-ene dioxygenase; acireductone dioxygenase; ARD'; E-2'
Class: Oxidoreductases (EC 1.-.-.-) > Acting on single donors with incorporation of molecular oxygen (oxygenases). The oxygen incorporated need not be derived from O2 (EC 1.13.-.-) > With incorporation of two atoms of oxygen (EC 1.13.11.-)
Comments:
- If Ni(2+) is bound instead of Fe(2+), the reaction catalyzed by EC 1.13.11.53 occurs instead.
- The enzyme from Klebsiella oxytoca (formerly Klebsiella pneumoniae) ATCC 8724 is involved in the methionine salvage pathway.
